Pathway figure: Consumption of Galactose by Trypanosoma cruzi Epimastigotes Generates Resistance against Oxidative Stress
Paper: Consumption of Galactose by Trypanosoma cruzi Epimastigotes Generates Resistance against Oxidative Stress. Ángel Lobo-Rojas, et al. Pathogens. 2022 Oct;11(10):1174. PMC9611177, F5

Caption: Schematic representation of interactions between glucose, galactose, and amino acid metabolism oriented toward the production of cytosolic NADPH in Trypanosoma cruzi epimastigotes. Black, orange, and blue arrows represent the main steps of glucose, amino acids, and galactose metabolism, respectively. Arrows with different thicknesses tentatively represent the metabolic flux of each enzymatic step. The glycosome, cytosol, and mitochondrion compartments are indicated. Cytosolic NADPH is highlighted enclosed in a rhombus. Abbreviations: 1,3 dPG, 1,3 biphosphoglycerate; 3-PGA, 3-phosphoglycerate; 6PGL, 6-phosphoglucono-γ-lactone; 6PGnt, 6-phosphogluconate; ATP/ADP/AMP, Adenosine 5′-tri, di or monophosphate; F6P, fructose 6-phosphate; G1P, glucose 1-phosphate; G6P, glucose 6-phosphate; Gal, D-galactose; Gal1P, galactose 1-phosphate; Glc, D-glucose; Gln, L-glutamine; Glu, L-glutamate; His, L-histidine; NAD(P)+/NAD(P)H, nicotinamide adenine dinucleotide (phosphate) oxidized and reduced forms; Oxac, oxaloacetate; PEP, phosphoenolpyruvate; Pi, inorganic phosphate; PPi, inorganic pyrophosphate; PPP, pentose phosphate pathway; Pro, L-proline; Pyr, pyruvate; R5P, ribulose 5-phosphate; UDP-Gal, UDP-galactose; UDP-Glc, UDP-glucose; UTP, uridine 5′-triphosphate. Enzymes: 1, hexokinase; 2, phosphoglucose isomerase; 3, phosphofructokinase; 4, aldolase; 5, triose-phosphate isomerase; 6, glyceraldehide-3-phosphate dehydrogenase; 7, phosphoglycerate kinase; 8, phosphoglycerate mutase; 9, enolase; 10, pyruvate kinase; 11, galactokinase; 12, UDP-sugar pyrophosphorylase; 13, UDP-galactose 4-epimerase; 14, phosphoglucomutase; 15, phosphomannomutase; 16, phosphoenolpyruvate carboxykinase; 17, pyruvate phosphate dikinase; 18, malate dehydrogenase; 19, fumarase; 20, fumarate dehydrogenase; 21, adenylate kinase; 22 glucose-6-phosphate dehydrogenase; 23, lactonase; 24, 6-phosphogluconate dehydrogenase, 25, malic enzyme.
